BRD1+BRPF1+ING5+KAT6B
Organism: Homo sapiens
Identifier: complex of O95696_P55201_Q8WYB5_Q8WYH8

Regulation collected from pathway and interaction resources:
- Binding partners, no direction known: MCM2+MCM3+MCM4+MCM5+MCM6+MCM7 [SPIKE; PMID 16387653]

Intercellular roles and location: intracellular